Relations of Homo sapiens CR2 in Comparative Toxicogenomics Database, through Pathway Commons
Gene-to-gene relations here were derived automatically, often by joining two papers through a shared chemical. They need not mean that one gene acts on the other.

CR2 has its expression controlled by NOG [PMID 27188386].
CR2 is affected by L-ascorbic acid [PMID 16443354]; aflatoxin B1 [PMID 27153756]; all-trans-retinoic acid [PMID 16443354]; benzo[a]pyrene [PMID 27901495]; butanal [PMID 26079696]; copper(II) sulfate [PMID 19549813]; dorsomorphin [PMID 27188386]; entinostat [PMID 26272509, 27188386]; panobinostat [PMID 26272509, 27188386]; perfluorooctanoic acid [PMID 36326898]; pesticide [PMID 28396702]; protein kinase inhibitor [PMID 28003376]; valproic acid [PMID 19949822, 24935251].